Pathway figure: Inhibition of type I IFN signaling by DENV: IFNA/B binds the type I IFN receptor (IFNAR), which is composed of IFNAR1 and IFNAR2 and is found on the surface of nucleated cells
Paper: Innate Immunity Evasion by Dengue Virus. Juliet Morrison, et al. Viruses. 2012 Mar;4(3):397-413. PMC3347034, F3
Candidate Homo sapiens genes, from OCR of the figure and alias matching: IFNAR2, IFNAR1, TYK2, JAK1, IRF9, STAT2, STAT1

Caption: Inhibition of type I IFN signaling by DENV: IFNα/β binds the type I IFN receptor (IFNAR), which is composed of IFNAR1 and IFNAR2 and is found on the surface of nucleated cells. Receptor binding triggers tyrosine autophosphorylation of the Janus kinases, Jak1 and Tyk2. The activated kinases then phosphorylate STAT1 and STAT2. Activated STAT2, which is normally associated with IFN regulatory factor 9 (IRF9), associates with activated STAT1 to form the trimeric IFN-stimulated gene factor 3 (ISGF3) complex, which translocates to the nucleus and binds to the IFN-stimulated response element (ISRE) of IFN-stimulated genes (ISGs). Hundreds of ISGs are transcribed, and their products set up an antiviral state in the IFN-treated cell. DENV antagonizes this signaling pathway by utilizing NS5 to degrade STAT2, and by using NS2A, NS4A and NS4B to inhibit steps upstream of STAT1 activation.
